pathway: Ubiquinone and other terpenoid-quinone biosynthesis

ModelSEED model template for mycobacteria. Each reaction is followed by the functional roles that bring it into a model.

Chorismate => Pyruvate + 4-Hydroxybenzoate (rxn00966; conditional)
  requires: Chorismate--pyruvate lyase (EC 4.1.3.40) OR chorismate lyase (EC 4.1.3.40)
UDP-glucose + 4-Hydroxybenzoate <=> UDP + H+ + 4-(beta-D-Glucosyloxy)benzoate (rxn00967; conditional)
NAD + HPL <=> NADH + H+ + p-hydroxyphenylpyruvate (rxn02392; conditional)
  requires: (R)-4-hydroxyphenyllactate dehydrogenase (EC 1.1.1.222) OR hydroxyphenylpyruvate reductase (EC 1.1.1.237)
S-Adenosyl-L-methionine + 3-Hexaprenyl-4,5-dihydroxybenzoate <=> S-Adenosyl-homocysteine + H+ + 3-Hexaprenyl-4-hydroxy-5-methoxybenzoate (rxn03224; conditional)
H+ + 3-Hexaprenyl-4-hydroxy-5-methoxybenzoate <=> CO2 + 2-Hexaprenyl-6-methoxyphenol (rxn04680; gapfilling)
O2 + 2-Hexaprenyl-6-methoxyphenol <=> H2O + 2-Hexaprenyl-6-methoxy-1,4-benzoquinone (rxn03390; conditional)
S-Adenosyl-L-methionine + 2-Hexaprenyl-6-methoxy-1,4-benzoquinone <=> S-Adenosyl-homocysteine + H+ + 2-Hexaprenyl-3-methyl-6-methoxy-1,4-benzoquinone (rxn03391; conditional)
NADPH + O2 + 2-Hexaprenyl-3-methyl-6-methoxy-1,4-benzoquinone <=> H2O + NADP + 2-Hexaprenyl-3-methyl-5-hydroxy-6-methoxy-1,4-benzoquinone (rxn03392; conditional)
H+ + 3-Octaprenyl-4-hydroxybenzoate => CO2 + 2-Octaprenylphenol (rxn03393; conditional)
  requires: 3-polyprenyl-4-hydroxybenzoate carboxy-lyase (EC 4.1.1.-) OR Hydroxyaromatic non-oxidative decarboxylase protein B (EC 4.1.1.-) OR 3-polyprenyl-4-hydroxybenzoate carboxy-lyase UbiX (EC 4.1.1.-)
NADPH + O2 + H+ + 2-Octaprenylphenol => H2O + NADP + 2-Octaprenyl-6-hydroxyphenol (rxn03394; conditional)
  requires: Ubiquinone biosynthesis monooxygenase UbiB
S-Adenosyl-L-methionine + 2-Octaprenyl-6-hydroxyphenol <=> S-Adenosyl-homocysteine + H+ + 2-Octaprenyl-6-methoxyphenol (rxn03395; conditional)
  requires: 3-demethylubiquinol 3-O-methyltransferase (EC 2.1.1.64)
S-Adenosyl-L-methionine + 2-Octaprenyl-6-methoxy-1,4-benzoquinone => S-Adenosyl-homocysteine + H+ + 2-Octaprenyl-3-methyl-6-methoxy-1,4-benzoquinone (rxn03397; conditional)
  requires: Ubiquinone/menaquinone biosynthesis methyltransferase UbiE (EC 2.1.1.-)
NADPH + O2 + H+ + 2-Octaprenyl-3-methyl-6-methoxy-1,4-benzoquinone => H2O + NADP + 2-Octaprenyl-3-methyl-5-hydroxy-6-methoxy-1,4-benzoquinone (rxn04139; conditional)
  requires: 2-octaprenyl-3-methyl-6-methoxy-1,4-benzoquinol hydroxylase (EC 1.14.13.-)
S-Adenosyl-L-methionine + 2-Octaprenyl-3-methyl-5-hydroxy-6-methoxy-1,4-benzoquinone <=> S-Adenosyl-homocysteine + H+ + Ubiquinone-8 (rxn11946; conditional)
  requires: 3-demethylubiquinol 3-O-methyltransferase (EC 2.1.1.64)
2 H+ + Succinylbenzoate <=> H2O + Spirodilactone (rxn03754; gapfilling)
ATP + CoA + Succinylbenzoate => PPi + AMP + Succinylbenzoyl-CoA (rxn02831; conditional)
  requires: O-succinylbenzoic acid--CoA ligase (EC 6.2.1.26)
H+ + Succinylbenzoyl-CoA => H2O + 1,4-Dihydroxy-2-naphthoyl-CoA (rxn05024; conditional)
  requires: Naphthoate synthase (EC 4.1.3.36)
H2O + 1,4-Dihydroxy-2-naphthoyl-CoA => CoA + H+ + 1-4-Dihydroxy-2-naphthoate (rxn05023; conditional)
  requires: Menaquinone biosynthesis related protein, putative DHNA-CoA thioesterase
H+ + Succinylbenzoyl-CoA <=> CoA + Spirodilactone (rxn03755; gapfilling)
S-Adenosyl-L-methionine + 3-Demethylubiquinone-9 <=> S-Adenosyl-homocysteine + Ubiquinone-9 (rxn05003; conditional)
S-Adenosyl-L-methionine + 2-Methyl-6-phytylquinol <=> S-Adenosyl-homocysteine + H+ + 2,3-Dimethyl-5-phytylquinol (rxn07332; conditional)
2,3-Dimethyl-5-phytylquinol <=> gamma-Tocopherol (rxn07333; conditional)
S-Adenosyl-L-methionine + gamma-Tocopherol <=> S-Adenosyl-homocysteine + H+ + Vitamin E (rxn05004; conditional)
2-Methyl-6-phytylquinol <=> delta-Tocopherol (rxn07334; conditional)
S-Adenosyl-L-methionine + delta-Tocopherol <=> S-Adenosyl-homocysteine + H+ + beta-Tocopherol (rxn07335; conditional)
CO2 + 2-Polyprenylphenol <=> H+ + 4-Hydroxy-3-polyprenylbenzoate (rxn11642; conditional)
O2 + 4-Hydroxy-3-polyprenylbenzoate => 3-Polyprenyl-4,5-dihydroxybenzoate (rxn15781; gapfilling)
2-Oxoglutarate + H+ + Isochorismate => CO2 + 2-Succinyl-5-enolpyruvyl-6-hydroxy-3-cyclohexene-1-carboxylate (rxn11702; conditional)
  requires: 2-succinyl-5-enolpyruvyl-6-hydroxy-3-cyclohexene-1-carboxylic-acid synthase (EC 2.2.1.9)
2-Succinyl-5-enolpyruvyl-6-hydroxy-3-cyclohexene-1-carboxylate => Pyruvate + SHCHC (rxn11703; conditional)
  requires: 2-succinyl-6-hydroxy-2,4-cyclohexadiene-1-carboxylate synthase (EC 4.2.99.20)
SHCHC => H2O + Succinylbenzoate (rxn02832; conditional)
  requires: O-succinylbenzoate synthase (EC 4.2.1.113)
H2O + Futalosine <=> HYXN + Dehypoxanthine futalosine (rxn14263; conditional)
Dehypoxanthine futalosine => 2 H+ + Cyclic de-hypoxanthine futalosine (rxn15754; gapfilling)
1,4-Dihydroxy-6-naphthoate => Cyclic de-hypoxanthine futalosine (rxn15755; gapfilling)
mql7 => 1,4-Dihydroxy-6-naphthoate (rxn15757; gapfilling)
O2 + 2-Polyprenyl-6-methoxyphenol => H2O + 2-Polyprenyl-6-methoxy-1,4-benzoquinone (rxn15782; gapfilling)
S-Adenosyl-L-methionine + 2-Polyprenyl-6-methoxy-1,4-benzoquinone => S-Adenosyl-homocysteine + H+ + 2-Polyprenyl-3-methyl-6-methoxy-1,4-benzoquinone (rxn15783; gapfilling)
NADPH + O2 + 2-Polyprenyl-3-methyl-6-methoxy-1,4-benzoquinone => H2O + NADP + 2-Polyprenyl-3-methyl-5-hydroxy-6-methoxy-1,4-benzoquinone (rxn15784; gapfilling)
S-Adenosyl-L-methionine + 2-Polyprenyl-3-methyl-5-hydroxy-6-methoxy-1,4-benzoquinone <=> S-Adenosyl-homocysteine + Q (rxn15785; gapfilling)
NADPH + O2 + H+ + Geranylhy droquinone => H2O + NADP + 3''-Hydroxy-geranylhydroquinone (rxn15912; gapfilling)
3''-Hydroxy-geranylhydroquinone => Deoxyshikonin (rxn15913; gapfilling)
Deoxyshikonin => Shikonin (rxn15914; gapfilling)
Geranylhy droquinone => Dihydroshikonofuran (rxn15915; gapfilling)
Dihydroshikonofuran <=> 2 H+ + Dihydroechinofuran (rxn15916; gapfilling)
O2 + CO2 + Menaquinol + Gla protein precursor => H2O + H+ + Gla protein + 2,3-Epoxymenaquinone (rxn16837; gapfilling)
H2O + 6-amino-6-deoxyfutalosine <=> Adenine + Dehypoxanthine futalosine (rxn22791; gapfilling)
NADH + H+ + Vitamin K1 => NAD + Phytonadiol (rxn36857; gapfilling)
H2O + Oxidized dithiothreitol + Vitamin K1 <=> Dithiothreitol + Vitamin K1 oxide (rxn02509; conditional)
  requires: vitamin-K-epoxide reductase (warfarin-sensitive) (EC 1.1.4.1)
H2O + H+ + Vitamin K1 oxide + Gla protein <=> O2 + CO2 + Phytonadiol + Gla protein precursor (rxn12005; conditional)
4-Hydroxybenzoate + all-trans-Hexaprenyl diphosphate <=> PPi + 3-Hexaprenyl-4-hydroxybenzoate (rxn03894; conditional)
4-Hydroxybenzoate + Solanesyl diphosphate <=> PPi + Nonaprenyl-4-hydroxybenzoate (rxn05034; conditional)
  requires: 4-hydroxybenzoate polyprenyltransferase (EC 2.5.1.39)
H2O + 4-(beta-D-Glucosyloxy)benzoate => D-Glucose + 4-Hydroxybenzoate (rxn15907; gapfilling)
H2O + 4-(beta-D-Glucosyloxy)benzoate => 4-Hydroxybenzoate + beta-D-Glucose (rxn15908; gapfilling)
H2O + 4-(beta-D-Glucosyloxy)benzoate => 4-Hydroxybenzoate + alpha-D-Glucose (rxn15909; gapfilling)
Dithiothreitol + 2,3-Epoxymenaquinone <=> H2O + Oxidized dithiothreitol + mql7 (rxn16838; gapfilling)